Possible Homo sapiens genes, matched automatically to the figure's text: MAFA, PAX4, PDX1, TF, HP, HGF, SHH

Caption: Differentiated insulin-producing cells (IPCs) for transplantation. Adipose tissue-derived mesenchymal stromal cells (ADMSCs) are differentiated into IPCs in the culture medium supplemented with exendin-4, pentagastrin, activin-A, betacellulin, nicotinamide, hepatocyte growth factor (HGF), and glucagon-like peptide-1 (GLP-1). Wnt and the phosphoinositide 3-kinase (PI3K) signaling pathway play a role in the activation of differentiation, whereas the sonic hedgehog (Shh) signaling pathway works in suppression and re-activation. MicroRNA-375 (miR-375) also promotes differentiation. The differentiated-IPCs express some homeobox proteins (HPs), including Nkx2.2 and Nkx6.1; and transcription factors (TFs), including Pdx-1, MafA, Pax-4, Ngn3, NeuroD and Isl-1.
Paper: Regenerative and Transplantation Medicine: Cellular Therapy Using Adipose Tissue-Derived Mesenchymal Stromal Cells for Type 1 Diabetes Mellitus. Hiroyuki Takahashi, et al. J Clin Med. 2019 Feb;8(2):249. PMC6406504, F2
Pathway figure: Differentiated insulin-producing cells (IPCs) for transplantation
